An enzyme

This enzyme is Transferred to 2.7.11.31.
EC 2.7.1.109
Class: Transferases > Transferring phosphorus-containing groups > Phosphotransferases with an alcohol group as acceptor

[Comment]
  Transferred entry: [hydroxymethylglutaryl-CoA reductase (NADPH)] kinase. Now EC 2.7.11.31, [hydroxymethylglutaryl-CoA reductase (NADPH)] kinase

[History]
  EC 2.7.1.109 created 1984, deleted 2005
